Enzyme: Pak2
Species: Rattus norvegicus
Database: iPTMnet
Note: the organism is that of the substrates

Substrates (phosphorylation sites) (1):
- Syn1 (synapsin I): S9 (SIGNOR); PMID 12237306
